# LRP5+FZD2
Organism: Homo sapiens

Ligands in cell-cell communication lists:
WNT1 (Proto-oncogene Wnt-1): listed by CellPhoneDB v5; Signaling by WNT; ligand-receptor; PMID 24532711
WNT11 (Protein Wnt-11): listed by CellPhoneDB v5; Signaling by WNT; ligand-receptor; PMID 24532711
WNT16 (Protein Wnt-16): listed by CellPhoneDB v5; Signaling by WNT; ligand-receptor; PMID 24532711
WNT2 (Protein Wnt-2): listed by CellPhoneDB v5; Signaling by WNT; ligand-receptor; PMID 24032637
WNT2B (Protein Wnt-2b): listed by CellPhoneDB v5; Signaling by WNT; ligand-receptor; PMID 24532711
WNT3 (Proto-oncogene Wnt-3): listed by CellPhoneDB v5; Signaling by WNT; ligand-receptor; PMID 24532711
WNT3A (Protein Wnt-3a): listed by CellPhoneDB v5; Signaling by WNT; ligand-receptor; PMID 24532711
WNT4 (Protein Wnt-4): listed by CellPhoneDB v5; Signaling by WNT; ligand-receptor; PMID 24532711
WNT5A (Protein Wnt-5a): listed by CellPhoneDB v5; Signaling by WNT; ligand-receptor; PMID 24032637
WNT5B (Protein Wnt-5b): listed by CellPhoneDB v5; Signaling by WNT; ligand-receptor; PMID 24532711
WNT6 (Protein Wnt-6): listed by CellPhoneDB v5; Signaling by WNT; ligand-receptor; PMID 24532711
WNT7A (Protein Wnt-7a): listed by CellPhoneDB v5; Signaling by WNT; ligand-receptor; PMID 24532711
WNT7B (Protein Wnt-7b): listed by CellPhoneDB v5; Signaling by WNT; ligand-receptor; PMID 24532711
WNT8A (Protein Wnt-8a): listed by CellPhoneDB v5; Signaling by WNT; ligand-receptor; PMID 24532711
WNT8B (Protein Wnt-8b): listed by CellPhoneDB v5; Signaling by WNT; ligand-receptor; PMID 24532711
WNT9A (Protein Wnt-9a): listed by CellPhoneDB v5; Signaling by WNT; ligand-receptor; PMID 24532711
WNT9B (Protein Wnt-9b): listed by CellPhoneDB v5; Signaling by WNT; ligand-receptor; PMID 24532711